EC 1.14.13.102: psoralen synthase (BRENDA)
Reaction: (+)-marmesin + NADPH + H+ + O2 = psoralen + NADP+ + acetone + 2 H2O
Class: Oxidoreductases > Acting on paired donors, with incorporation or reduction of molecular oxygen > With NADH or NADPH as one donor, and incorporation of one atom of oxygen into the other donor
Synonyms: CYP71AJ1, CYP71AJ2, CYP71AJ3, psoralen synthase